Reaction: D-glucose + Tulipalin B = 6-tuliposide B
Mass and charge balanced.
Compounds:
- D-glucose (MNXM1364061; chebi:4167), C6H12O6, charge 0, SMILES OC[C@H]1OC(O)[C@H](O)[C@@H](O)[C@@H]1O
- Tulipalin B (MNXM730182; keggC:C21187), C5H6O3, charge 0, SMILES C=C1C(=O)OC[C@H]1O
- 6-tuliposide B (MNXM151507; chebi:87124), C11H18O9, charge 0, SMILES C=C(C(=O)OC[C@H]1OC(O)[C@H](O)[C@@H](O)[C@@H]1O)[C@H](O)CO

The same reaction in each source database:
- KEGG: 6-Tuliposide B <=> Tulipalin B + D-Glucose
- MetaCyc: 6-tuliposide B = tulipalin B + D-glucopyranose
- ModelSEED: 6-O-[(3S)-3,4-dihydroxy-2-methylenebutanoyl]-D-glucose = D-Glucose + tulipalin B

Names: 6-tuliposide-B D-glucose-lyase (tulipalin-B-forming); tuliposide B-converting enzyme
EC numbers: 4.2.99.23 (tuliposide B-converting enzyme)
Source identifiers: KEGG R11215, MetaCyc RXN-16963, ModelSEED rxn48352
MetaNetX MNXR114513
